Metabolic pathways of the amino acid biosynthesis affected by FADDI-019 treatment
Transcriptomic Analysis of the Activity of a Novel Polymyxin against Staphylococcus aureus. Jinxin Zhao, et al. mSphere. 2016 Jul-Aug;1(4):e00119-16. PMC4963539, F6

(A) Metabolic pathways of the amino acid biosynthesis affected by FADDI-019 treatment. (B) Tetrahydrofolate pathway affected by FADDI-019 treatment. (C) Tetrahydrofolate biosynthesis pathway targeted by sulfamethoxazole and trimethoprim. Arrows indicate reactions catalyzed by known enzymes in S. aureus 700698, and red arrows indicate reactions catalyzed by enzymes with >2-fold increased expression.
